Alanine and Aspartate Metabolism in Pseudomonas putida KT2440
Subsystem of iJN746, a genome-scale metabolic model of Pseudomonas putida KT2440. It holds 8 reactions and 7 genes.

1. Alanine racemase, EC 5.1.1.1
   L-Alanine <=> D-Alanine  (cytosol)
   Genes: dadX
   Rhea 20252, 20251; KEGG R00401; MetaNetX MNXR95693

2. L-alanine transaminase, EC 2.6.1.2
   2-Oxoglutarate + L-Alanine <=> L-Glutamate + Pyruvate  (cytosol)
   Rhea 19453, 19455; KEGG R00258; MetaNetX MNXR95698

3. Alanyl-tRNA synthetase, EC 6.1.1.7
   L-Alanine + ATP + TRNA(Ala) => L-Alanyl-tRNA(Ala) + AMP + Diphosphate  (cytosol)
   Genes: alaS
   MetaNetX MNXR95701

4. Aspartyl-tRNA synthetase, EC 6.1.1.12, 6.1.1.23
   L-Aspartate + ATP + TRNA(Asp) => AMP + L-Aspartyl-tRNA(Asp) + Diphosphate  (cytosol)
   Genes: aspS
   KEGG R05577; MetaNetX MNXR96101

5. L-asparaginase, EC 3.5.1.38, 3.5.5.4, 3.5.1.1
   L-Asparagine + H2O => L-Aspartate + Ammonium  (cytosol)
   Genes: ansB
   Rhea 21017, 21019; KEGG R00485; MetaNetX MNXR96056

6. Asparagine synthase (glutamine-hydrolysing), EC 6.3.5.4
   L-Aspartate + ATP + L-Glutamine + H2O => AMP + L-Asparagine + L-Glutamate + H+ + Diphosphate  (cytosol)
   Genes: asnB
   Rhea 12231, 12229; KEGG R00578; MetaNetX MNXR96059

7. L-aspartate oxidase, EC 1.4.3.2, 1.4.3.16
   L-Aspartate + H2O + O2 => Hydrogen peroxide + Ammonium + Oxaloacetate  (cytosol)
   Genes: nadB
   Rhea 19027, 19028; KEGG R00357; MetaNetX MNXR96088

8. L-aspartase, EC 4.3.1.1
   L-Aspartate => Fumarate + Ammonium  (cytosol)
   Genes: aspA
   Rhea 16603, 16604; KEGG R00490; MetaNetX MNXR96099